Category: Posterior Fossa Hemorrhage
Organism: Homo sapiens
Source: DisGeNet, disease

Members (5):
- F7, PLAT, PLAU, SLC23A1, UBIAD1